PAK (p21-activated kinases)
Signalling relations curated in SPIKE. Organism: Homo sapiens.

- Family with members: PAK5, PAK4, PAK1, PAK2, PAK6, PAK3
- Upstream: RAC1 activates (+) PAK by physical interaction [Lim 1996, PMID 8973630]
- Upstream: Rho GTPases activates (+) PAK by physical interaction [Knaus 1998, PMID 9705280]
- Downstream: PAK activates (+) MAP2K1 by phosphorylation [Slack-Davis 2003, PMID 12876277]
- Downstream: PAK activates (+) MKK3/6 by phosphorylation [G?rlach 2005, PMID 15968404]